Cgas (cyclic GMP-AMP synthase)
Mus musculus, PhosphoSitePlus regulatory sites

Protein type: EC 2.7.7.86
UniProt: Q8C6L5

Modified sites with a known effect (11):
- Y200 phosphorylation: EQLNTGSyYEHVKIS | function: enzymatic activity, induced | process: transcription, induced | PMID 36252040
- Y201 phosphorylation: QLNTGSYyEHVKISA | domain Mab-21 | function: enzymatic activity, induced | process: transcription, induced | PMID 36252040
- K217 sumoylation: NEFDVMFkLEVPRIE | domain Mab-21 | function: protein stabilization | PMID 27637147
- K271 ubiquitylation: SKFRKIIkEEVKEIK | domain Mab-21 | function: protein degradation | PMID 27637147
- S291 phosphorylation: VEKEKPGsPAVTLLI | domain Mab-21 | function: enzymatic activity, inhibited | note: inhibits cytokine production and IFN response upon infection with DNA viruses | PMID 26440888
- K335 ubiquitylation: IQGWLGTkVRTNLRR | domain Mab-21 | function: activity, induced | process: transcription, induced | PMID 29426904
- K372 sumoylation: LSFSHTEkYILNNHG | domain Mab-21 | function: enzymatic activity, inhibited | process: transcription, inhibited; signaling pathway regulation | other binding: DNA (disrupted) | note: regulation of STING signaling pathway | PMID 28095500
- K382 sumoylation: LNNHGIEkTCCESSG | function: enzymatic activity, inhibited | process: transcription, inhibited; signaling pathway regulation | other binding: DNA (disrupted) | note: regulation of STING signaling pathway | PMID 28095500
- S420 phosphorylation: QELDAFCsYHVKTAI | domain Mab-21_C | function: molecular association, regulation; protein conformation; enzymatic activity, induced | process: transcription, induced | other binding: DNA (induced) | note: enhances GTP binding | PMID 32474700
- K464 sumoylation: LECLRTEkLDHYFIP | domain Mab-21_C | function: activity, induced; protein stabilization | note: regulates the stability of activated cGas | PMID 27637147
- K491 monomethylation: KSKEFLSkKIEYERN | function: molecular association, regulation | process: DNA repair, inhibited | protein binding: CCDC101 (induced); PARP1 (disrupted) | PMID 35210392
